Organism: Homo sapiens
Source: CollecTRI2
Regulator class: candidate transcription cofactor
Content: signed links from curated resources and from text mining of abstracts (ExTRI2); counts in brackets are statements of an increase or a decrease

Activated targets (1):
- ERCC6 (ERCC excision repair 6, chromatin remodeling factor): ExTRI2 (2 up, 0 down); PMID 22902626, 22466611

Repressed targets (1):
- ATM (ATM serine/threonine kinase): ExTRI2; PMID 35254895

Regulator: UVSSA (UV stimulated scaffold protein A)
